probable ferredoxin (PA2715)

Organism: Pseudomonas aeruginosa PAO1
Location: Cytoplasmic
Specific function: electron carrier activity, iron-sulfur cluster binding